Complex: Polycomb repressive complex 1, RING2-PCGF4-CBX8-PHC3 variant
Organism: Homo sapiens
Complex Portal accession: CPX-7556
Also called: RING1B-BMI1-CBX8-PHC3 complex; cPRC1.4 complex; Canonical PRC1 complex

E3 ubiquitin-protein ligase that acts as a transcriptional repressor by mediating the monoubiquitination of Lys-119 of histone H2A, compacting chromatin, stalling RNA polymerase II and transcriptionally silencing genes. CBX8 appears to be active during mitosis and interacts with the phosphatidylinositol 3,4,5-trisphosphate 3-phosphatase and dual-specificity protein phosphatase PTEN (P60484).

Properties: The RNF2 and PCGF components associate through extensive contacts between partially hydrophilic surfaces of their RING fingers, forming a heterodimeric RING ubiquitin ligase. The Ub-like motif in RNF2 binds the CBX protein. Ub-like motifs of PCGF2/4 proteins bind PHC family members. PRC1 aggregates may form in a cooperativity-driven, hierarchical manner, for example through heterodimerization of RING1-RNF2. MBT domain (IPR004092) proteins are often found associated with these complexes.

Gene Ontology: heterochromatin formation (GO:0031507); chromatin (GO:0000785); PRC1 complex (GO:0035102); negative regulation of DNA-templated transcription (GO:0045892); histone ubiquitin ligase activity (H2A-K119 specific) (GO:0140862)

Components:
BMI1 (Polycomb complex protein BMI-1, UniProt P35226)
PHC3 (Polyhomeotic-like protein 3, UniProt Q8NDX5)
RNF2 (E3 ubiquitin-protein ligase RING2, UniProt Q99496)
CBX8 (Chromobox protein homolog 8, UniProt Q9HC52)

EC: 2.3.2.27
PDB structures: 2H0D, 7ND1
Evidence: biological system reconstruction evidence based on inference from background scientific knowledge used in manual assertion (ECO:0005547)
References: PMID 33202645, PMID 34680880, PMID 34592789, PMID 28087428, PMID 34009336